Methane metabolism (KEGG pathway; reactions matched in BKMS-react)

- methylenetetrahydromethanopterin dehydrogenase (EC 1.5.98.1): 5,10-methylenetetrahydromethanopterin + oxidized coenzyme F420 + H+ = 5,10-methenyltetrahydromethanopterin + reduced coenzyme F420
   note: natural substrates, generic, protein
   ids: KEGG R04456; MetaCyc 1.5.99.9-RXN; BRENDA BR1328
- 5,10-methylenetetrahydromethanopterin reductase (EC 1.5.98.2): 5-methyltetrahydromethanopterin + oxidized coenzyme F420 = 5,10-methylenetetrahydromethanopterin + reduced coenzyme F420
   note: natural substrates
   ids: KEGG R04464; MetaCyc METHELENE-THMPT-OXI-RXN; SABIO-RK 4147; BRENDA BR29453
- coenzyme F420 hydrogenase (EC 1.12.98.1): H2 + oxidized coenzyme F420 = reduced coenzyme F420
   note: natural substrates, generic, protein
   ids: KEGG R03025; MetaCyc COENZYME-F420-HYDROGENASE-RXN; BRENDA BR37035
- methenyltetrahydromethanopterin cyclohydrolase (EC 3.5.4.27): 5,10-methenyl-5,6,7,8-tetrahydromethanopterin + H2O = 5-formyl-5,6,7,8-tetrahydromethanopterin
   note: natural substrates
   ids: KEGG R03464; MetaCyc 3.5.4.27-RXN; BRENDA BR26119
- tyrosine decarboxylase (EC 4.1.1.25) [Arabidopsis thaliana TYRDC]; aromatic-L-amino-acid decarboxylase (EC 4.1.1.28) [Homo sapiens DDC; Mus musculus Ddc]: L-tyrosine = tyramine + CO2
   note: natural substrates
   ids: KEGG R00736; MetaCyc TYROSINE-DECARBOXYLASE-RXN; SABIO-RK 1099; BRENDA BR286
- hydroxyphenylpyruvate reductase (EC 1.1.1.237) [Escherichia coli K-12 hcxB]; glyoxylate reductase (EC 1.1.1.26) [Saccharomyces cerevisiae S288C GOR1]; L-lactate dehydrogenase (EC 1.1.1.27) [Homo sapiens LDHAL6A, LDHAL6B, LDHA, LDHB, LDHC; Mus musculus Ldha, Ldhb, Ldhc; Bacillus subtilis subsp. subtilis str. 168 ldh]; D-lactate dehydrogenase (EC 1.1.1.28) [Escherichia coli K-12 ldhA]; glycerate dehydrogenase (EC 1.1.1.29) [Arabidopsis thaliana HPR]; L-serine 3-dehydrogenase (NAD+) (EC 1.1.1.387); 2-hydroxy-3-oxopropionate reductase (EC 1.1.1.60) [Escherichia coli K-12 garR, glxR]; glyoxylate reductase (NADP+) (EC 1.1.1.79) [Homo sapiens GRHPR; Mus musculus Grhpr; Saccharomyces cerevisiae S288C GOR1; Escherichia coli K-12 ghrA, ghrB; Arabidopsis thaliana GLYR1, GLYR2, HPR2, HPR3]; hydroxypyruvate reductase (EC 1.1.1.81) [Homo sapiens GRHPR; Mus musculus Grhpr; Saccharomyces cerevisiae S288C GOR1; Escherichia coli K-12 ghrA, ghrB; Arabidopsis thaliana HPR2, HPR3]; oxaloglycolate reductase (decarboxylating) (EC 1.1.1.92): D-glycerate + NAD+ = hydroxypyruvate + NADH + H+
   note: NADP+ (see R01392); natural substrates
   ids: KEGG R01388; MetaCyc GLYCERATE-DEHYDROGENASE-RXN,HYDROXYPYRUVATE-REDUCTASE-RXN_WOP; SABIO-RK 426,9902; BRENDA BR29292,BS188418_WOP
- glycerate 2-kinase (EC 2.7.1.165) [Escherichia coli K-12 garK]: ATP + D-glycerate = ADP + 2-phospho-D-glycerate
   note: natural substrates
   ids: KEGG R08572; MetaCyc GKI-RXN; SABIO-RK 11393; BRENDA BR48991
- L-lactate dehydrogenase (EC 1.1.1.27) [Homo sapiens LDHAL6A, LDHAL6B, LDHA, LDHB, LDHC; Mus musculus Ldha, Ldhb, Ldhc; Bacillus subtilis subsp. subtilis str. 168 ldh]; D-lactate dehydrogenase (EC 1.1.1.28) [Escherichia coli K-12 ldhA]; malate dehydrogenase [NAD(P)+] (EC 1.1.1.299); L-2-hydroxycarboxylate dehydrogenase (NAD+) (EC 1.1.1.337); malate dehydrogenase (EC 1.1.1.37) [Homo sapiens MDH1, MDH2, PHGDH; Mus musculus Mdh1, Mdh2; Saccharomyces cerevisiae S288C MDH2, MDH1, MDH3; Escherichia coli K-12 mdh; Arabidopsis thaliana MDH1, MDH2, MDH3, At1g53240, At3g15020, At3g47520, PMDH1, PMDH2; Bacillus subtilis subsp. subtilis str. 168 mdh]; L-2-hydroxycarboxylate dehydrogenase [NAD(P)+] (EC 1.1.1.375); malate dehydrogenase (oxaloacetate-decarboxylating) (EC 1.1.1.38) [Homo sapiens ME2; Mus musculus Me2; Saccharomyces cerevisiae S288C MAE1; Escherichia coli K-12 maeA; Bacillus subtilis subsp. subtilis str. 168 mleA, maeA, malS]; hydroxypyruvate reductase (EC 1.1.1.81) [Homo sapiens GRHPR; Mus musculus Grhpr; Saccharomyces cerevisiae S288C GOR1; Escherichia coli K-12 ghrA, ghrB; Arabidopsis thaliana HPR2, HPR3]; malate dehydrogenase (NADP+) (EC 1.1.1.82) [Arabidopsis thaliana At5g58330]; 3-isopropylmalate dehydrogenase (EC 1.1.1.85) [Saccharomyces cerevisiae S288C LEU2; Escherichia coli K-12 leuB; Arabidopsis thaliana IMDH1, IMDH2, IMDH3; Bacillus subtilis subsp. subtilis str. 168 leuB]; phosphoglycerate dehydrogenase (EC 1.1.1.95) [Homo sapiens PHGDH; Mus musculus Phgdh; Saccharomyces cerevisiae S288C SER33, SER3; Escherichia coli K-12 serA; Arabidopsis thaliana PGDH1, PGDH2, PGDH3; Bacillus subtilis subsp. subtilis str. 168 serA]; diiodophenylpyruvate reductase (EC 1.1.1.96): (S)-malate + NAD+ = oxaloacetate + NADH + H+
   note: natural substrates
   ids: KEGG R00342; MetaCyc MALATE-DEH-RXN,RXN-10813_WOP; SABIO-RK 113; BRENDA BR29300,BS188027
- pyruvate synthase (EC 1.2.7.1); 2-oxoacid oxidoreductase (ferredoxin) (EC 1.2.7.11); 3-methyl-2-oxobutanoate dehydrogenase (ferredoxin) (EC 1.2.7.7): pyruvate + CoA + oxidized ferredoxin = acetyl-CoA + CO2 + reduced ferredoxin + 2 H+
   note: natural substrates, generic, protein
   ids: KEGG R01196; MetaCyc PYRUFLAVREDUCT-RXN; BRENDA BR29433
- pyruvate kinase (EC 2.7.1.40) [Homo sapiens PKM, PKLR; Mus musculus Pkm, Pklr; Saccharomyces cerevisiae S288C CDC19, PYK2; Escherichia coli K-12 pykF, pykA; Arabidopsis thaliana At4g26390, PKP1, PKP2, PKP3, PKP4; Bacillus subtilis subsp. subtilis str. 168 pyk]; pyruvate, water dikinase (EC 2.7.9.2) [Escherichia coli K-12 ppsA]: ATP + pyruvate + H2O = AMP + phosphoenolpyruvate + phosphate
   note: multi-step reaction; natural substrates, multi-step reaction
   ids: KEGG R00199; MetaCyc PEPSYNTH-RXN; SABIO-RK 148; BRENDA BR48097
- malyl-CoA lyase (EC 4.1.3.24): (S)-malyl-CoA = acetyl-CoA + glyoxylate
   note: natural substrates
   ids: KEGG R00473; MetaCyc MALYL-COA-LYASE-RXN; SABIO-RK 905; BRENDA BR3371,BS444081
- coenzyme-B sulfoethylthiotransferase (EC 2.8.4.1): methyl-CoM + CoB = CoM-S-S-CoB + methane
   note: natural substrates
   ids: KEGG R04541; MetaCyc METHYL-COM-HTP-RXN; BRENDA BR36948
- dihydromethanophenazine:CoB-CoM heterodisulfide reductase (EC 1.8.98.1): CoB + CoM + methanophenazine = CoM-S-S-CoB + dihydromethanophenazine
   note: natural substrates
   ids: KEGG R04540; MetaCyc 1.8.98.1-RXN; BRENDA BR47628
- 2-phosphosulfolactate phosphatase (EC 3.1.3.71) [Bacillus subtilis subsp. subtilis str. 168 comB]: (2R)-2-phospho-3-sulfolactate + H2O = (2R)-3-sulfolactate + phosphate
   note: natural substrates
   ids: KEGG R05789; MetaCyc R229-RXN; BRENDA BR36951
- 5,10-methenyltetrahydromethanopterin hydrogenase (EC 1.12.98.2); hydrogenase (acceptor) (EC 1.12.99.6) [Escherichia coli K-12 hyaB, hybC, hyaA, hybO]: H2 + 5,10-methenyltetrahydromethanopterin = H+ + 5,10-methylenetetrahydromethanopterin
   note: natural substrates
   ids: KEGG R04455; MetaCyc H2-METHYLENE-THMPT-DEHYDRO-RXN; BRENDA BR37005
- methylglutamate dehydrogenase (EC 1.5.99.5): N-methyl-L-glutamate + acceptor + H2O = L-glutamate + formaldehyde + reduced acceptor
   note: natural substrates, generic
   ids: KEGG R00609; MetaCyc METHYLGUTAMATE-DEHYDROGENASE-RXN; BRENDA BR40352
- transketolase (EC 2.2.1.1) [Homo sapiens TKTL1, TKTL2, TKT; Mus musculus Tktl1, Tktl2, Tkt; Saccharomyces cerevisiae S288C TKL1, TKL2; Escherichia coli K-12 tktA, tktB; Arabidopsis thaliana TKL-1, TKL-2; Bacillus subtilis subsp. subtilis str. 168 tkt]; formaldehyde transketolase (EC 2.2.1.3): D-xylulose 5-phosphate + formaldehyde = D-glyceraldehyde 3-phosphate + glycerone
   note: TPP-dependent enzyme (see R06861+R06862); natural substrates
   ids: KEGG R01440; MetaCyc FORMALDEHYDE-TRANSKETOLASE-RXN; SABIO-RK 1622; BRENDA BR43959,BS320208
- phosphosulfolactate synthase (EC 4.4.1.19) [Bacillus subtilis subsp. subtilis str. 168 yitD]: (2R)-2-O-phospho-3-sulfolactate = phosphoenolpyruvate + sulfite
   note: natural substrates
   ids: KEGG R07476; MetaCyc 4.4.1.19-RXN; SABIO-RK 12645; BRENDA BR47587
- phosphoserine transaminase (EC 2.6.1.52) [Homo sapiens PSAT1; Mus musculus Psat1; Saccharomyces cerevisiae S288C SER1; Escherichia coli K-12 serC; Arabidopsis thaliana PSAT1, PSAT2; Bacillus subtilis subsp. subtilis str. 168 serC]: O-phospho-L-serine + 2-oxoglutarate = 3-phosphooxypyruvate + L-glutamate
   note: natural substrates
   ids: KEGG R04173; MetaCyc PSERTRANSAM-RXN; SABIO-RK 3893; BRENDA BR47699
- 6-phosphofructo-2-kinase (EC 2.7.1.105) [Homo sapiens PFKFB1, PFKFB2, PFKFB3, PFKFB4; Mus musculus Pfkfb1, Pfkfb2, Pfkfb4; Saccharomyces cerevisiae S288C PFK26, PFK27, YLR345W; Arabidopsis thaliana FKFBP]; 6-phosphofructokinase (EC 2.7.1.11) [Homo sapiens PFKL, PFKM, PFKP; Mus musculus Pfkl, Pfkm, Pfkp; Saccharomyces cerevisiae S288C PFK1, PFK2; Escherichia coli K-12 pfkA, pfkB; Arabidopsis thaliana PFK1, PFK2, PFK3, PFK4, PFK5, PFK6, PFK7; Bacillus subtilis subsp. subtilis str. 168 pfkA]; tagatose-6-phosphate kinase (EC 2.7.1.144); ADP-specific phosphofructokinase (EC 2.7.1.146): ATP + beta-D-fructofuranose 6-phosphate = ADP + beta-D-fructofuranose 1,6-bisphosphate
   note: natural substrates
   ids: KEGG R00756,R04779; MetaCyc 6PFRUCTPHOS-RXN; SABIO-RK 1113,12923,2; BRENDA BR47724,BS357047
- acetate kinase (EC 2.7.2.1) [Escherichia coli K-12 ackA, eutP, eutQ; Bacillus subtilis subsp. subtilis str. 168 ackA]; propionate kinase (EC 2.7.2.15) [Escherichia coli K-12 tdcD]; carbamate kinase (EC 2.7.2.2) [Escherichia coli K-12 allK]; phosphoribosylglycinamide formyltransferase 1 (EC 2.1.2.2) [Homo sapiens GART; Mus musculus Gart; Saccharomyces cerevisiae S288C ADE8; Escherichia coli K-12 purN; Arabidopsis thaliana PUR3; Bacillus subtilis subsp. subtilis str. 168 purN]: ATP + acetate = ADP + acetyl phosphate
   note: natural substrates
   ids: KEGG R00315; MetaCyc ACETATEKIN-RXN; SABIO-RK 71; BRENDA BR47820
- acetate-CoA ligase (EC 6.2.1.1) [Homo sapiens ACSS1, ACSS2, ACSS3, DIP2A; Mus musculus Acss1, Acss2, Acss3, Dip2a; Saccharomyces cerevisiae S288C ACS1, ACS2; Escherichia coli K-12 acs; Arabidopsis thaliana ACS, AAE7; Bacillus subtilis subsp. subtilis str. 168 acsA]; propionate-CoA ligase (EC 6.2.1.17) [Homo sapiens ACSS1, ACSS2, ACSM3, ACSS3; Mus musculus Acss1, Acss2, Acsm3, Acss3; Escherichia coli K-12 prpE]; 3-hydroxypropionyl-CoA synthase (EC 6.2.1.36): ATP + acetate + CoA = AMP + diphosphate + acetyl-CoA
   note: two-step reaction (see R00316+R00236); natural substrates
   ids: KEGG R00235; MetaCyc ACETATE--COA-LIGASE-RXN; SABIO-RK 179; BRENDA BR60
-  (EC 1.1.1); alcohol dehydrogenase (EC 1.1.1.1) [Homo sapiens ADH1A, ADH1B, ADH1C, ADH6, ADH7, ADH5; Mus musculus Adh1, Adh7, Adh5; Saccharomyces cerevisiae S288C ADH1, ADH2, ADH3, ADH4, ADH5, SFA1; Escherichia coli K-12 yiaY, adhE, adhP, eutG, frmA; Arabidopsis thaliana ADH1, At1g22430, At1g22440, At1g32780, At1g64710, At4g22110, At5g24760, At5g42250, ADH2]; S-(hydroxymethyl)glutathione dehydrogenase (EC 1.1.1.284) [Homo sapiens ADH5; Mus musculus Adh5; Saccharomyces cerevisiae S288C SFA1; Escherichia coli K-12 frmA; Arabidopsis thaliana ADH2]; formaldehyde dehydrogenase (EC 1.2.1.46) [Homo sapiens ALDH9A1, ALDH2; Mus musculus Aldh9a1, Aldh2; Bacillus subtilis subsp. subtilis str. 168 yycR]: S-(hydroxymethyl)glutathione + NAD+ = S-formylglutathione + NADH + H+
   note: natural substrates
   ids: KEGG R06983; MetaCyc RXN-2962_WOP,RXN0-276; SABIO-RK 7489; BRENDA BR48484_WOP
- S-(hydroxymethyl)glutathione synthase (EC 4.4.1.22); S-(hydroxymethyl)glutathione dehydrogenase (EC 1.1.1.284) [Homo sapiens ADH5; Mus musculus Adh5; Saccharomyces cerevisiae S288C SFA1; Escherichia coli K-12 frmA; Arabidopsis thaliana ADH2]: S-(hydroxymethyl)glutathione = glutathione + formaldehyde
   note: spontaneous   This reaction is accelerated by enzyme ec 4.4.1.22.; natural substrates
   ids: KEGG R06982; MetaCyc RXN-2961; SABIO-RK 7488; BRENDA BR48540
- 3-hexulose-6-phosphate synthase (EC 4.1.2.43) [Bacillus subtilis subsp. subtilis str. 168 hxlA]: D-arabino-hex-3-ulose 6-phosphate = D-ribulose 5-phosphate + formaldehyde
   note: natural substrates
   ids: KEGG R05338; MetaCyc R10-RXN; SABIO-RK 561; BRENDA BR48972
- 6-phospho-3-hexuloisomerase (EC 5.3.1.27) [Bacillus subtilis subsp. subtilis str. 168 hxlB]: D-arabino-hex-3-ulose 6-phosphate = D-fructose 6-phosphate
   note: natural substrates
   ids: KEGG R05339; MetaCyc R12-RXN; SABIO-RK 560; BRENDA BR48975
- 2-phospho-L-lactate guanylyltransferase (EC 2.7.7.68): (2S)-2-phospholactate + GTP = (2S)-lactyl-2-diphospho-5'-guanosine + diphosphate
   note: natural substrates
   ids: KEGG R09397; MetaCyc RXN-21088; SABIO-RK 13214; BRENDA BR49188
- trimethylamine monooxygenase (EC 1.14.13.148) [Homo sapiens FMO1, FMO3; Mus musculus Fmo1, Fmo3]; flavin-containing monooxygenase (EC 1.14.13.8) [Homo sapiens FMO1, FMO3, FMO5; Mus musculus Fmo1, Fmo3, Fmo5]: N,N,N-trimethylamine + NADPH + H+ + O2 = N,N,N-trimethylamine N-oxide + NADP+ + H2O
   note: natural substrates
   ids: KEGG R05623; MetaCyc RXN-12900; SABIO-RK 12494; BRENDA BR49983
- lanthanide-dependent methanol dehydrogenase (EC 1.1.2.10); methanol dehydrogenase (cytochrome c) (EC 1.1.2.7);  (EC 1.1.2.e): methanol + 2 oxidized cytochrome cL = formaldehyde + 2 reduced cytochrome cL
   note: A periplasmic quinoprotein alcohol dehydrogenase that only occurs in methylotrophic bacteria. It uses the novel specific cytochrome cL as acceptor. Acts on a wide range of primary alcohols, including ethanol, duodecanol, chloroethanol, cinnamyl alcohol, and also formaldehyde. Activity is stimulated by ammonia or methylamine. It is usually assayed with phenazine methosulphate. Like all other quinoprotein alcohol dehydrogenases it has an 8-bladed 'propeller' structure, a calcium ion bound to the PQQ in the active site and an unusual disulphide ring structure in close proximity to the PQQ. It differs from |FRAME: RXN-11333 "EC 1.1.2.8, alcohol dehydrogenase (cytochrome c)"|, in having a high affinity for methanol and in having a second essential small subunit (no known function).; natural substrates, generic, protein
   ids: KEGG R01146; MetaCyc RXN-2861; BRENDA BR52964,BS424903
- alkaline phosphatase (EC 3.1.3.1) [Homo sapiens ALPP, ALPI, ALPG, ALPL; Mus musculus Iap, Alpg, Alpl; Saccharomyces cerevisiae S288C PHO8; Escherichia coli K-12 phoA; Bacillus subtilis subsp. subtilis str. 168 phoB, phoA, phoD]; histidinol-phosphatase (EC 3.1.3.15) [Saccharomyces cerevisiae S288C HIS2; Escherichia coli K-12 hisB; Arabidopsis thaliana HISN7; Bacillus subtilis subsp. subtilis str. 168 hisK]; protein-serine/threonine phosphatase (EC 3.1.3.16) [Homo sapiens CDC14A, CDC14B, CDC14C, CDKN3, CTDNEP1, CPPED1, CTDP1, CTDSP1, CTDSP2, CTDSPL, CTDSPL2, DUSP13A; Mus musculus Cdc14a, Cdc14b, Cdkn3, Ctdnep1, Cpped1, Ctdp1, Ctdsp1, Ctdsp2, Ctdspl, Ctdspl2, Dusp13a, Dusp13b; Saccharomyces cerevisiae S288C FCP1, NEM1, PTC6, SIT4, GLC7, PPH21, PPH22, PPG1, CNA1, CMP2, PTC1, PTC2; Escherichia coli K-12 pphA, pphB, pphC; Arabidopsis thaliana AHK4, BSL1, BSL2, BSL3, BSU1, CPL1, CPL2, CPL3, CPL4, CPL5, PHS1, DSPTP1B; Bacillus subtilis subsp. subtilis str. 168 prpC, spoIIE]; acid phosphatase (EC 3.1.3.2) [Homo sapiens ACP7, ACP5, ACP1, ACP2, ACP3; Mus musculus Acp7, Acp5, Acp1, Acp2, Acp3; Saccharomyces cerevisiae S288C PHO3, PHO5, PHO11, PHO12, DIA3, LTP1; Escherichia coli K-12 aphA; Arabidopsis thaliana PAP10, PAP11, PAP12, PAP13, PAP15, PAP17, PAP18, PAP19, PAP20, PAP21, PAP22, PAP23]; phosphoglycerate phosphatase (EC 3.1.3.20); 4-phytase (EC 3.1.3.26); N-acylneuraminate-9-phosphatase (EC 3.1.3.29) [Homo sapiens NANP; Mus musculus Nanp]; phosphoserine phosphatase (EC 3.1.3.3) [Homo sapiens PSPH; Mus musculus Psph; Saccharomyces cerevisiae S288C SER2; Escherichia coli K-12 serB; Arabidopsis thaliana IPSP, PSP; Bacillus subtilis subsp. subtilis str. 168 araL, serB, rsbP, rsbU, rsbX]; protein-tyrosine-phosphatase (EC 3.1.3.48) [Homo sapiens CDC14A, CDC14B, CDC14C, CDKN3, DUSP13A, DUSP13B, DUSP10, DUSP12, DUSP14, DUSP15, DUSP16, DUSP18; Mus musculus Cdc14a, Cdc14b, Cdkn3, Dusp13a, Dusp13b, Dusp10, Dusp12, Dusp14, Dusp15, Dusp18, Dusp19, Dusp1; Saccharomyces cerevisiae S288C CDC14, YER134C, MIH1, MSG5, OCA1, OCA6, LTP1, PPS1, PTP1, PTP2, PTP3, YVH1; Escherichia coli K-12 etp, wzb; Arabidopsis thaliana CDC25, PHS1, DSPTP1B, DSPTP1, EYA, IBR5, MKP1, PTEN1, PTEN2A, PTEN2B, PTP1, RLPH2; Bacillus subtilis subsp. subtilis str. 168 yfkJ, ywqE]; phosphoethanolamine/phosphocholine phosphatase (EC 3.1.3.75) [Homo sapiens PHOSPHO1, ALPL; Mus musculus Phospho1, Alpl]; 3-phytase (EC 3.1.3.8) [Bacillus subtilis subsp. subtilis str. 168 phy]: O-phosphoserine + H2O = serine + phosphate
   note: see R02853 (D-form); natural substrates
   ids: KEGG R00582; MetaCyc RXN0-5114; SABIO-RK 10330,983; BRENDA BS364502
- succinate-CoA ligase (ADP-forming) (EC 6.2.1.5) [Homo sapiens SUCLG1, SUCLA2; Mus musculus Suclg1, Sucla2; Saccharomyces cerevisiae S288C LSC1, LSC2; Escherichia coli K-12 sucC, sucD; Arabidopsis thaliana At5g08300, At5g23250, At2g20420; Bacillus subtilis subsp. subtilis str. 168 sucC, sucD]; malate-CoA ligase (EC 6.2.1.9) [Homo sapiens SUCLG1, SUCLA2; Mus musculus Suclg1, Sucla2]: ATP + malate + CoA = ADP + phosphate + malyl-CoA
   note: reversible; natural substrates
   ids: KEGG R01256; MetaCyc MALATE--COA-LIGASE-RXN; BRENDA BR92,BS428301
- dimethylamine dehydrogenase (EC 1.5.8.1): dimethylamine + H2O + electron-transfer flavoprotein = methylamine + formaldehyde + reduced electron-transfer flavoprotein
   note: natural substrates, protein
   ids: KEGG R01588; BRENDA BR36967
- trimethylamine dehydrogenase (EC 1.5.8.2): trimethylamine + H2O + electron-transfer flavoprotein = dimethylamine + formaldehyde + reduced electron-transfer flavoprotein
   note: natural substrates, protein
   ids: KEGG R02511; BRENDA BR36968
- trimethylamine-N-oxide reductase (EC 1.7.2.3) [Escherichia coli K-12 torA, torZ]: Trimethylamine + 2 Ferricytochrome c + H2O <=> Trimethylamine N-oxide + 2 Ferrocytochrome c + 2 H+
   note: natural substrates, protein
   ids: KEGG R02560
- [methyl-Co(III) methylamine-specific corrinoid protein]:coenzyme M methyltransferase (EC 2.1.1.247); trimethylamine-corrinoid protein Co-methyltransferase (EC 2.1.1.250): Trimethylamine + Coenzyme M <=> 2-(Methylthio)ethanesulfonate + Dimethylamine
   note: methylcobamide:CoM methyltransferase: mtbA   trimethylamine methyltransferase: mttB   trimethylamine corrinoid protein: mttC   two-step reaction (see R10016+R10000); natural substrates
   ids: KEGG R09124
- glycine hydroxymethyltransferase (EC 2.1.2.1) [Homo sapiens SHMT1, SHMT2; Mus musculus Shmt1, Shmt2; Saccharomyces cerevisiae S288C SHM2, SHM1; Escherichia coli K-12 glyA; Arabidopsis thaliana SHM4, SHM5, SHM6, SHM7, SHM1, SHM2, SHM3; Bacillus subtilis subsp. subtilis str. 168 glyA]: 5,10-methylenetetrahydrofolate + glycine + H2O = tetrahydrofolate + L-serine
   note: natural substrates
   ids: KEGG R00945; MetaCyc GLYOHMETRANS-RXN; SABIO-RK 95; BRENDA BR40573
- 2-phospho-L-lactate transferase (EC 2.7.8.28): (2S)-lactyl-2-diphospho-5'-guanosine + 7,8-didemethyl-8-hydroxy-5-deazariboflavin = GMP + coenzyme F420-0
   note: natural substrates
   ids: KEGG R09398; MetaCyc RXN-21089; SABIO-RK 13518; BRENDA BR49191,BR53128
- methylamine dehydrogenase (amicyanin) (EC 1.4.9.1): methylamine + H2O + 2 amicyanin = formaldehyde + NH3 + 2 reduced amicyanin
   note: natural substrates
   ids: KEGG R00606; MetaCyc RXN-2841; SABIO-RK 12825; BRENDA BR49572
- tetrahydromethanopterin S-methyltransferase (EC 2.1.1.86): 5-methyl-5,6,7,8-tetrahydromethanopterin + 2-mercaptoethanesulfonate = 5,6,7,8-tetrahydromethanopterin + 2-(methylthio)ethanesulfonate
   note: natural substrates
   ids: KEGG R04347; BRENDA BS356061
-  (EC 2.3.3): 2-Oxoadipate + Acetyl-CoA + H2O <=> (R)-(Homo)2-citrate + CoA
   note: natural substrates
   ids: KEGG R08331; MetaCyc R211-RXN
-  (EC 1.1.1): (-)-threo-Iso(homo)2-citrate + NAD+ <=> 2-Oxopimelate + CO2 + NADH + H+
   note: natural substrates
   ids: KEGG R08214; MetaCyc R214-RXN
-  (EC 1.1.1): (-)-threo-Iso(homo)3-citrate + NAD+ <=> 2-Oxosuberate + CO2 + NADH + H+
   note: natural substrates
   ids: KEGG R08215; MetaCyc R218-RXN
- no enzyme assigned: 7-Mercaptoheptanoic acid + L-Threonine + ATP <=> 7-Mercaptoheptanoylthreonine + ADP + Orthophosphate
   note: enzyme not yet characterized; natural substrates
   ids: KEGG R08323; MetaCyc R226-RXN
- no enzyme assigned: Sulfoacetaldehyde <=> Coenzyme M
   note: enzyme not yet characterized; natural substrates
   ids: KEGG R09153
-  (EC 1.5.1): 5,10-Methylenetetrahydromethanopterin + NADP+ <=> 5,10-Methenyltetrahydromethanopterin + NADPH
   note: natural substrates
   ids: KEGG R08059; MetaCyc RXN-2883
- phosphoglycerate mutase (2,3-diphosphoglycerate-dependent) (EC 5.4.2.11) [Homo sapiens PGAM1, PGAM2, PGAM4, BPGM; Mus musculus Pgam1, Pgam2, Bpgm; Saccharomyces cerevisiae S288C GPM1, GPM2, GPM3; Escherichia coli K-12 gpmA; Arabidopsis thaliana gpmA1, gpmA2]; phosphoglycerate mutase (2,3-diphosphoglycerate-independent) (EC 5.4.2.12) [Escherichia coli K-12 gpmI; Arabidopsis thaliana PGM1, PGM2; Bacillus subtilis subsp. subtilis str. 168 gpmI]: 2-phospho-D-glycerate = 3-phospho-D-glycerate
   note: natural substrates
   ids: KEGG R01518; MetaCyc 3PGAREARR-RXN,RXN-15513; SABIO-RK 7641; BRENDA BR17
- phosphopyruvate hydratase (EC 4.2.1.11) [Homo sapiens ENO4, ENO1, ENO3, ENO2; Mus musculus Eno4, Eno1, Eno3, Eno2; Saccharomyces cerevisiae S288C ENO1, ENO2, ERR1, ERR2, ERR3; Escherichia coli K-12 eno; Arabidopsis thaliana ENO1, ENO2, ENO3; Bacillus subtilis subsp. subtilis str. 168 eno]: 2-phospho-D-glycerate = phosphoenolpyruvate + H2O
   note: natural substrates
   ids: KEGG R00658; MetaCyc 2PGADEHYDRAT-RXN; SABIO-RK 8; BRENDA BR3384
- phosphoenolpyruvate carboxylase (EC 4.1.1.31) [Escherichia coli K-12 ppc; Arabidopsis thaliana PPC1, PPC2, PPC3, PPC4]: Orthophosphate + Oxaloacetate <=> H2O + Phosphoenolpyruvate + CO2
   note: natural substrates
   ids: KEGG R00345; SABIO-RK 150; BRENDA BS1399
- phosphate butyryltransferase (EC 2.3.1.19) [Bacillus subtilis subsp. subtilis str. 168 yqiS]; phosphate propanoyltransferase (EC 2.3.1.222); phosphate acetyltransferase (EC 2.3.1.8) [Escherichia coli K-12 eutD, pta; Bacillus subtilis subsp. subtilis str. 168 pta]: acetyl-CoA + phosphate = CoA + acetyl phosphate
   note: natural substrates
   ids: KEGG R00230; MetaCyc PHOSACETYLTRANS-RXN; SABIO-RK 72; BRENDA BR44082
-  (EC 2.3.3): 2-Oxopimelate + Acetyl-CoA + H2O <=> (R)-(Homo)3-citrate + CoA
   note: natural substrates
   ids: KEGG R08332; MetaCyc R215-RXN
- no enzyme assigned: Acetyl-CoA + 5,6,7,8-Tetrahydromethanopterin <=> CoA + 5-Methyl-5,6,7,8-tetrahydromethanopterin + CO
   note: acetyl-CoA decarbonylase/synthase (ACDS) complex; natural substrates, multi-step reaction
   ids: KEGG R09096
- formylmethanofuran dehydrogenase (EC 1.2.7.12): CO2 + methanofuran + reduced ferredoxin = formylmethanofuran + H2O + oxidized ferredoxin
   note: natural substrates, generic, protein
   ids: KEGG R03015; MetaCyc FORMYLMETHANOFURAN-DEHYDROGENASE-RXN; BRENDA BR1152,BS413330,BS438336
- glutamine-pyruvate transaminase (EC 2.6.1.15); glycine-oxaloacetate transaminase (EC 2.6.1.35); glycine transaminase (EC 2.6.1.4) [Homo sapiens AADAT; Mus musculus Aadat; Arabidopsis thaliana GGAT1, GGAT2]; alanine-glyoxylate transaminase (EC 2.6.1.44) [Homo sapiens AGXT, AGXT2; Mus musculus Agxt, Agxt2; Saccharomyces cerevisiae S288C AGX1; Arabidopsis thaliana AGT2, AGT3, At3g08860, GGAT1, GGAT2, AGT1]; serine-glyoxylate transaminase (EC 2.6.1.45) [Arabidopsis thaliana AGT1]; serine-pyruvate transaminase (EC 2.6.1.51) [Homo sapiens AGXT; Mus musculus Agxt; Arabidopsis thaliana AGT1]; aromatic-amino-acid-glyoxylate transaminase (EC 2.6.1.60): L-serine + glyoxylate = 3-hydroxypyruvate + glycine
   note: natural substrates
   ids: KEGG R00588; MetaCyc SERINE--GLYOXYLATE-AMINOTRANSFERASE-RXN,SERINE-GLYOXYLATE-AMINOTRANSFERASE-RXN; SABIO-RK 987; BRENDA BR47394
- butane monooxygenase (soluble) (EC 1.14.13.230); methane monooxygenase (soluble) (EC 1.14.13.25); methane monooxygenase (particulate) (EC 1.14.18.3): methane + NADH + H+ + O2 = methanol + NAD+ + H2O
   note: NADPH (see R01143); natural substrates
   ids: KEGG R01142; MetaCyc METHANE-MONOOXYGENASE-RXN_WOP; SABIO-RK 1383; BRENDA BR40428_WOP
- L-2-hydroxycarboxylate dehydrogenase (NAD+) (EC 1.1.1.337); malate dehydrogenase (EC 1.1.1.37) [Homo sapiens MDH1, MDH2, PHGDH; Mus musculus Mdh1, Mdh2; Saccharomyces cerevisiae S288C MDH2, MDH1, MDH3; Escherichia coli K-12 mdh; Arabidopsis thaliana MDH1, MDH2, MDH3, At1g53240, At3g15020, At3g47520, PMDH1, PMDH2; Bacillus subtilis subsp. subtilis str. 168 mdh]; L-2-hydroxycarboxylate dehydrogenase [NAD(P)+] (EC 1.1.1.375): (2R)-3-sulfolactate + NAD+ = 3-sulfopyruvate + NADH + H+
   note: natural substrates
   ids: KEGG R07136; MetaCyc R230-RXN,RXN-15670_WOP; BRENDA BS419706
- methylamine-glutamate N-methyltransferase (EC 2.1.1.21): methylamine + L-glutamate = NH3 + N-methyl-L-glutamate
   note: methylamine-glutamate N-methyltransferase; natural substrates
   ids: KEGG R01586; MetaCyc 2.1.1.21-RXN; BRENDA BR43888
- coenzyme F420-0:L-glutamate ligase (EC 6.3.2.31): GTP + coenzyme F420-0 + L-glutamate = GDP + phosphate + coenzyme F420-1
   note: natural substrates
   ids: KEGG R09399; SABIO-RK 13473; BRENDA BR49210
- coenzyme gamma-F420-2:alpha-L-glutamate ligase (EC 6.3.2.32): ATP + coenzyme gamma-F420-2 + L-glutamate = ADP + phosphate + coenzyme alpha-F420-3
   note: natural substrates
   ids: KEGG R09401; SABIO-RK 13148; BRENDA BR49211
- coenzyme F420-1:gamma-L-glutamate ligase (EC 6.3.2.34): GTP + coenzyme F420-1 + L-glutamate = GDP + phosphate + coenzyme gamma-F420-2
   note: natural substrates
   ids: KEGG R09400; SABIO-RK 13474; BRENDA BR49214
- aminobutyraldehyde dehydrogenase (EC 1.2.1.19) [Homo sapiens ALDH1A1, ALDH9A1, ALDH2; Mus musculus Aldh1a1, Aldh9a1, Aldh2; Escherichia coli K-12 patD, puuC; Arabidopsis thaliana ALDH10A8, ALDH10A9]; glycolaldehyde dehydrogenase (EC 1.2.1.21) [Escherichia coli K-12 aldA]; lactaldehyde dehydrogenase (EC 1.2.1.22) [Escherichia coli K-12 aldA]; succinate-semialdehyde dehydrogenase (NAD+) (EC 1.2.1.24) [Homo sapiens ALDH2, ALDH5A1; Mus musculus Aldh2, Aldh5a1; Escherichia coli K-12 puuC; Arabidopsis thaliana ALDH5F1]; aldehyde dehydrogenase (NAD+) (EC 1.2.1.3) [Homo sapiens ALDH1A1, ALDH1B1, ALDH3A2, ALDH3B2, ALDH7A1, ALDH9A1, ALDH2; Mus musculus Aldh1a1, Aldh1a7, Aldh1b1, Aldh3a2, Aldh3b2, Aldh3b3, Aldh7a1, Aldh9a1, Aldh2; Saccharomyces cerevisiae S288C ALD2, ALD3, HFD1; Arabidopsis thaliana ALDH22A1, ALDH2B4, ALDH2B7, ALDH2C4, ALDH3F1, ALDH3H1, ALDH3I1, ALDH7B4; Bacillus subtilis subsp. subtilis str. 168 ywdH, aldX, dhaS, aldY]; aminomuconate-semialdehyde dehydrogenase (EC 1.2.1.32) [Homo sapiens ALDH8A1; Mus musculus Aldh8a1]; aldehyde dehydrogenase (NADP+) (EC 1.2.1.4) [Saccharomyces cerevisiae S288C ALD5, ALD6; Escherichia coli K-12 aldB]; formaldehyde dehydrogenase (EC 1.2.1.46) [Homo sapiens ALDH9A1, ALDH2; Mus musculus Aldh9a1, Aldh2; Bacillus subtilis subsp. subtilis str. 168 yycR]; aldehyde dehydrogenase [NAD(P)+] (EC 1.2.1.5) [Homo sapiens ALDH3A1, ALDH3B1; Mus musculus Aldh3a1, Aldh3b1; Saccharomyces cerevisiae S288C ALD4]; salicylaldehyde dehydrogenase (EC 1.2.1.65); L-glutamate gamma-semialdehyde dehydrogenase (EC 1.2.1.88) [Homo sapiens ALDH4A1; Mus musculus Aldh4a1; Saccharomyces cerevisiae S288C PUT2; Escherichia coli K-12 putA; Arabidopsis thaliana ALDH12A1; Bacillus subtilis subsp. subtilis str. 168 putC, rocA]: formaldehyde + NAD+ + H2O = formate + NADH + H+
   note: natural substrates
   ids: KEGG R00604; MetaCyc FORMALDEHYDE-DEHYDROGENASE-RXN; SABIO-RK 996; BRENDA BR29406
- formaldehyde dismutase (EC 1.2.98.1): 2 formaldehyde + H2O = formate + methanol
   note: natural substrates
   ids: KEGG R00614; MetaCyc RXN-11453; BRENDA BR36794
- 5,6,7,8-tetrahydromethanopterin hydro-lyase (EC 4.2.1.147): 5,6,7,8-tetrahydromethanopterin + formaldehyde = 5,10-methylenetetrahydromethanopterin + H2O
   note: natural substrates
   ids: KEGG R08058; MetaCyc RXN-2882; SABIO-RK 12954; BRENDA BR51000
- triokinase (EC 2.7.1.28) [Homo sapiens TKFC; Mus musculus Tkfc; Saccharomyces cerevisiae S288C DAK1, DAK2]; glycerone kinase (EC 2.7.1.29) [Homo sapiens TKFC; Mus musculus Tkfc; Saccharomyces cerevisiae S288C DAK1, DAK2]; glycerol kinase (EC 2.7.1.30) [Homo sapiens GK2, GK3, GK5, GK; Mus musculus Gk2, Gk5, Gk; Saccharomyces cerevisiae S288C GUT1; Escherichia coli K-12 glpK; Arabidopsis thaliana GLPK; Bacillus subtilis subsp. subtilis str. 168 glpK]: ATP + glycerone = ADP + glycerone phosphate
   note: natural substrates
   ids: KEGG R01011; MetaCyc GLYCERONE-KINASE-RXN; SABIO-RK 1303; BRENDA BR47768
- methylumbelliferyl-acetate deacetylase (EC 3.1.1.56) [Homo sapiens CES1, CES2, ESD]; S-formylglutathione hydrolase (EC 3.1.2.12) [Homo sapiens ESD; Mus musculus Esd; Saccharomyces cerevisiae S288C YJL068C; Escherichia coli K-12 frmB, yeiG; Arabidopsis thaliana SFGH]; hydroxyacylglutathione hydrolase (EC 3.1.2.6) [Homo sapiens HAGH; Mus musculus Hagh; Saccharomyces cerevisiae S288C GLO2, GLO4; Escherichia coli K-12 gloC, gloB; Arabidopsis thaliana GLX2-2, GLX2-4, GLX2-1, At2g31350]: S-formylglutathione + H2O = glutathione + formate
   note: natural substrates
   ids: KEGG R00527; MetaCyc S-FORMYLGLUTATHIONE-HYDROLASE-RXN; SABIO-RK 945; BRENDA BR10672
- 6-phosphofructokinase (EC 2.7.1.11) [Homo sapiens PFKL, PFKM, PFKP; Mus musculus Pfkl, Pfkm, Pfkp; Saccharomyces cerevisiae S288C PFK1, PFK2; Escherichia coli K-12 pfkA, pfkB; Arabidopsis thaliana PFK1, PFK2, PFK3, PFK4, PFK5, PFK6, PFK7; Bacillus subtilis subsp. subtilis str. 168 pfkA]; ADP-specific phosphofructokinase (EC 2.7.1.146): ADP + D-fructose 6-phosphate = AMP + D-fructose 1,6-bisphosphate
   note: natural substrates
   ids: KEGG R05805,R09084; MetaCyc R302-RXN; BRENDA BR37044
- trimethylamine-oxide aldolase (EC 4.1.2.32): trimethylamine N-oxide = dimethylamine + formaldehyde
   note: natural substrates
   ids: KEGG R02512; MetaCyc TRIMETHYLAMINE-OXIDE-ALDOLASE-RXN; BRENDA BR363
-  (EC 2.1.2); glycine hydroxymethyltransferase (EC 2.1.2.1) [Homo sapiens SHMT1, SHMT2; Mus musculus Shmt1, Shmt2; Saccharomyces cerevisiae S288C SHM2, SHM1; Escherichia coli K-12 glyA; Arabidopsis thaliana SHM4, SHM5, SHM6, SHM7, SHM1, SHM2, SHM3; Bacillus subtilis subsp. subtilis str. 168 glyA]: L-Serine + 5,6,7,8-Tetrahydromethanopterin <=> 5,10-Methylenetetrahydromethanopterin + Glycine + H2O
   note: natural substrates
   ids: KEGG R09099; MetaCyc THMPT-SER-RXN
- formylmethanofuran-tetrahydromethanopterin N-formyltransferase (EC 2.3.1.101): formylmethanofuran + 5,6,7,8-tetrahydromethanopterin = methanofuran + 5-formyl-5,6,7,8-tetrahydromethanopterin
   note: natural substrates
   ids: KEGG R03390; MetaCyc 2.3.1.101-RXN; BRENDA BR43965
- no enzyme assigned: 2-Oxosuberate <=> 7-Oxoheptanoic acid + CO2
   note: enzyme not yet characterized; natural substrates
   ids: KEGG R08328; MetaCyc R224-RXN
- no enzyme assigned;  (EC 2.7.1): 7-Mercaptoheptanoylthreonine + ATP <=> Coenzyme B + ADP
   note: enzyme not yet characterized; natural substrates
   ids: KEGG R08217; MetaCyc R227-RXN
- no enzyme assigned; methanol-corrinoid protein Co-methyltransferase (EC 2.1.1.90); [methyl-Co(III) methanol-specific corrinoid protein]:coenzyme M methyltransferase (EC 2.1.1.246): Methanol + Coenzyme M <=> 2-(Methylthio)ethanesulfonate + H2O
   note: two-step reaction (see R04384+R10000); natural substrates
   ids: KEGG R09098; MetaCyc MTAMBARKMULTI-RXN
- phosphoglycerate dehydrogenase (EC 1.1.1.95) [Homo sapiens PHGDH; Mus musculus Phgdh; Saccharomyces cerevisiae S288C SER33, SER3; Escherichia coli K-12 serA; Arabidopsis thaliana PGDH1, PGDH2, PGDH3; Bacillus subtilis subsp. subtilis str. 168 serA]: 3-phospho-D-glycerate + NAD+ = 3-phosphooxypyruvate + NADH + H+
   note: natural substrates
   ids: KEGG R01513; MetaCyc PGLYCDEHYDROG-RXN; SABIO-RK 1684,8970; BRENDA BR29351,BS188712
- anaerobic carbon-monoxide dehydrogenase (EC 1.2.7.4): CO + H2O + 2 oxidized ferredoxin = CO2 + 2 reduced ferredoxin + 2 H+
   note: natural substrates, generic, protein
   ids: KEGG R07157; MetaCyc 1.2.7.4-RXN; BRENDA BR36793
- no enzyme assigned; formylmethanofuran dehydrogenase (EC 1.2.7.12): Formylmethanofuran + H2O <=> Formate + Methanofuran
   note: fhc; natural substrates
   ids: KEGG R08060; MetaCyc RXN-14028
- alcohol dehydrogenase (EC 1.1.1.1) [Homo sapiens ADH1A, ADH1B, ADH1C, ADH6, ADH7, ADH5; Mus musculus Adh1, Adh7, Adh5; Saccharomyces cerevisiae S288C ADH1, ADH2, ADH3, ADH4, ADH5, SFA1; Escherichia coli K-12 yiaY, adhE, adhP, eutG, frmA; Arabidopsis thaliana ADH1, At1g22430, At1g22440, At1g32780, At1g64710, At4g22110, At5g24760, At5g42250, ADH2]; 1,3-propanediol dehydrogenase (EC 1.1.1.202); methanol dehydrogenase (EC 1.1.1.244); alcohol dehydrogenase [NAD(P)+] (EC 1.1.1.71) [Homo sapiens CBR1; Mus musculus Cbr1]; (R)-specific secondary alcohol dehydrogenase (NADH) (EC 1.1.1.B4): methanol + NAD+ = formaldehyde + NADH + H+
   note: natural substrates
   ids: KEGG R00605; MetaCyc METHANOL-DEHYDROGENASE-RXN; SABIO-RK 997; BRENDA BR29280
- alcohol oxidase (EC 1.1.3.13); cholesterol oxidase (EC 1.1.3.6): methanol + O2 = methanal + H2O2
   note: natural substrates
   ids: KEGG R00608; MetaCyc METHANOL-OXIDASE-RXN; BRENDA BS188877
- sulfopyruvate decarboxylase (EC 4.1.1.79); phosphonopyruvate decarboxylase (EC 4.1.1.82): 3-sulfopyruvate = 2-sulfoacetaldehyde + CO2
   note: Requires thiamine diphosphate; natural substrates
   ids: KEGG R05774; MetaCyc R231-RXN; SABIO-RK 5366; BRENDA BR47974
- formate dehydrogenase (EC 1.17.1.9) [Saccharomyces cerevisiae S288C FDH1; Escherichia coli K-12 fdoG; Arabidopsis thaliana FDH1]: formate + NAD+ = CO2 + NADH + H+
   note: natural substrates
   ids: KEGG R00519; MetaCyc 1.2.1.2-RXN; SABIO-RK 939; BRENDA BR29391
- formate dehydrogenase (NADP+) (EC 1.17.1.10); formate dehydrogenase (EC 1.17.1.9) [Saccharomyces cerevisiae S288C FDH1; Escherichia coli K-12 fdoG; Arabidopsis thaliana FDH1]: formate + NADP+ = CO2 + NADPH + H+
   note: natural substrates
   ids: KEGG R00134; MetaCyc FORMATE-DEHYDROGENASE-NADP+-RXN; BRENDA BR29403
- fructose-bisphosphatase (EC 3.1.3.11) [Homo sapiens FBP1, FBP2; Mus musculus Fbp1, Fbp2; Saccharomyces cerevisiae S288C FBP1; Escherichia coli K-12 fbp, yggF, glpX; Arabidopsis thaliana CFBP1, CYFBP; Bacillus subtilis subsp. subtilis str. 168 fbp, glpX]; N-acylneuraminate-9-phosphatase (EC 3.1.3.29) [Homo sapiens NANP; Mus musculus Nanp]; sedoheptulose-bisphosphatase (EC 3.1.3.37) [Saccharomyces cerevisiae S288C SHB17; Arabidopsis thaliana At3g55800]; 3'(2'),5'-bisphosphate nucleotidase (EC 3.1.3.7) [Homo sapiens BPNT1, BPNT2; Mus musculus Bpnt1, Bpnt2; Saccharomyces cerevisiae S288C MET22; Escherichia coli K-12 cysQ; Arabidopsis thaliana SAL1, SAL2, SAL3, SAL4, AHL, At4g05090; Bacillus subtilis subsp. subtilis str. 168 nrnA]: D-fructose 1,6-bisphosphate + H2O = D-fructose 6-phosphate + phosphate
   note: natural substrates
   ids: KEGG R00762,R04780; MetaCyc F16BDEPHOS-RXN; SABIO-RK 10378,1117; BRENDA BR19198
- fructose-bisphosphate aldolase (EC 4.1.2.13) [Homo sapiens ALDOA, ALDOB, ALDOC; Mus musculus Aldoa, Aldob, Aldoc; Saccharomyces cerevisiae S288C FBA1; Escherichia coli K-12 fbaB, fbaA; Arabidopsis thaliana FBA4, FBA5, FBA6, FBA7, FBA8, FBA1, FBA2, FBA3; Bacillus subtilis subsp. subtilis str. 168 fbaA]; tagatose-bisphosphate aldolase (EC 4.1.2.40) [Escherichia coli K-12 gatY, kbaY]: D-fructose 1,6-bisphosphate = glycerone phosphate + D-glyceraldehyde 3-phosphate
   note: natural substrates
   ids: KEGG R01068,R01070; MetaCyc F16ALDOLASE-RXN; SABIO-RK 1338,3; BRENDA BR344,BS398846
Gene names in square brackets are Swiss-Prot proteins with that EC number.